Kinetic measurements of one enzymatic reaction
Helicobacter pylori: Aminopeptidases (EC 3.4.11).
  - forward direction; rate law Michaelis-Menten; pH 4.5, 30 °C; concentration(unknown compound) 1.2e-08 M, kcat 19.08 ± 0.65 s^-1, concentration(N-Succinyl-Ala-Ala-Ala-Pro-Phe-p-nitroanilide) 0.001 to 0.02 M, kcat/Km(N-Succinyl-Ala-Ala-Ala-Pro-Phe-p-nitroanilide) 1.38e+04 M^-1 s^-1, Vmax 0.0003033 ± 2.5e-05 M s^-1, Km(N-Succinyl-Ala-Ala-Ala-Pro-Phe-p-nitroanilide) 0.00138 ± 9e-05 M

Reaction: H2O + N-Succinyl-Ala-Ala-Ala-Pro-Phe-p-nitroanilide <-> 4-Nitroaniline + N-Succinyl-Ala-Ala-Ala-Pro-Phe (SABIO-RK)